Regulog: BL0185 - Bifidobacteriaceae
Species: Bifidobacteriaceae
Database: RegPrecise 3
Biological process: Carbohydrate metabolism
Regulator family: LacI
Regulator type: Transcription factor
Genomes: Bifidobacterium longum NCC2705 (9 genes); Bifidobacterium adolescentis ATCC 15703 (6 genes); Bifidobacterium dentium Bd1 (8 genes); Bifidobacterium angulatum DSM 20098 (6 genes)
Most common sites: TATATTCAACGTTGTAAATA, AGTTTACATCGTTGTACAAA, TTTGTACAACGATGTAAACT, TTTGTACAACGATGGAAAAC, GAATTCCAACGTTGTAAACG, TATTTACATCGATGCAATAT

Regulated gene orthologs, most conserved first:
- abfA2 (Alpha-L-arabinofuranosidase): 4 of 4 genomes (BL0187, BAD_0152, BDP_0239, BIFANG_01258)
- BL0185 (Transcriptional regulator of carbohydrate utilization, LacI family): 3 of 4 genomes (BL0185, BDP_0238, BIFANG_01257)
- bglS (Beta-glucosidase (EC 3.2.1.21)): 1 of 4 genomes (BAD_0156)
